Biotinidase (gene BTD, UniProt A6QQ07, BMDBP01240)

Organism: Bos taurus
Type: enzyme
EC: 3.5.1.12
General function: Involved in biotinidase activity
Specific function: Catalytic release of biotin from biocytin, the product of biotin-dependent carboxylases degradation.

Pathways:
Biotin Metabolism (SMP0087183)

Associated metabolites:
Biotin amide